RHEA:68680: 3alpha,20alpha-dihydroxy-5beta-pregnane 3-O-(beta-D-glucuronate) + 3'-phosphoadenylyl sulfate = 3alpha,20alpha-dihydroxy-5beta-pregnane 3-O-(3-sulfo-beta-D-glucuronate) + adenosine 3',5'-bisphosphate + H(+)

Left side:
- 3alpha,20alpha-dihydroxy-5beta-pregnane 3-O-(beta-D-glucuronate) [5β-pregnane 3α,20α-diol 3-O-(β-D-glucuronide)(1−)]: CHEBI:178102; formula C27H43O8, charge -1; SMILES C[C@H](O)[C@H]1CC[C@H]2[C@@H]3CC[C@@H]4C[C@H](O[C@@H]5O[C@H](C(=O)[O-])[C@@H](O)[C@H](O)[C@H]5O)CC[C@]4(C)[C@H]3CC[C@]12C
- 3'-phosphoadenylyl sulfate [3'-phosphonato-5'-adenylyl sulfate(4−)]: CHEBI:58339; formula C10H11N5O13P2S, charge -4; SMILES Nc1ncnc2c1ncn2[C@@H]1O[C@H](COP(=O)([O-])OS(=O)(=O)[O-])[C@@H](OP(=O)([O-])[O-])[C@H]1O
Right side:
- 3alpha,20alpha-dihydroxy-5beta-pregnane 3-O-(3-sulfo-beta-D-glucuronate) [5β-pregnane 3α,20α-diol 3-O-(3-sulfo-β-D-glucuronide)(2−)]: CHEBI:178103; formula C27H42O11S, charge -2; SMILES C[C@H](O)[C@H]1CC[C@H]2[C@@H]3CC[C@@H]4C[C@H](O[C@@H]5O[C@H](C(=O)[O-])[C@@H](O)[C@H](OS(=O)(=O)[O-])[C@H]5O)CC[C@]4(C)[C@H]3CC[C@]12C
- adenosine 3',5'-bisphosphate [adenosine 3',5'-bismonophosphate(4−)]: CHEBI:58343; formula C10H11N5O10P2, charge -4; SMILES Nc1ncnc2c1ncn2[C@@H]1O[C@H](COP(=O)([O-])[O-])[C@@H](OP(=O)([O-])[O-])[C@H]1O
- H(+) [hydron]: CHEBI:15378; formula H, charge 1; SMILES [H+]
Reaction SMILES (left to right): [H][C@]12CC[C@]3([H])[C@]([H])(CC[C@@]4(C)[C@@]3([H])CC[C@]4([H])[C@H](C)O)[C@@]1(C)CC[C@@H](O[C@@H]1O[C@H](C(=O)[O-])[C@@H](O)[C@H](O)[C@H]1O)C2.NC1=NC=NC2=C1N=CN2[C@@H]1O[C@H](COP(=O)([O-])OS(=O)(=O)[O-])[C@@H](OP(=O)([O-])[O-])[C@H]1O>>[H][C@]12CC[C@]3([H])[C@]([H])(CC[C@@]4(C)[C@@]3([H])CC[C@]4([H])[C@H](C)O)[C@@]1(C)CC[C@@H](O[C@@H]1O[C@H](C(=O)[O-])[C@@H](O)[C@H](OS(=O)(=O)[O-])[C@H]1O)C2.NC1=NC=NC2=C1N=CN2[C@@H]1O[C@H](COP(=O)([O-])[O-])[C@@H](OP(=O)([O-])[O-])[C@H]1O.[H+]
Status: approved, chemically balanced.

Enzymes curated in Swiss-Prot (4 proteins, 4 organisms):
- Homo sapiens (Human): CHST10, Carbohydrate sulfotransferase 10 (O43529; physiological direction left-to-right; experimental; PMID:23269668)
- Mus musculus (Mouse): Chst10, Carbohydrate sulfotransferase 10 (Q6PGK7; physiological direction left-to-right; by similarity)
- Pongo abelii (Sumatran orangutan) (Pongo pygmaeus abelii): CHST10, Carbohydrate sulfotransferase 10 (Q5RBZ6; physiological direction left-to-right; by similarity)
- Rattus norvegicus (Rat): Chst10, Carbohydrate sulfotransferase 10 (O54702; physiological direction left-to-right; by similarity)

Literature: PMID:23269668
